Organism: Klebsiella planticola (Raoultella planticola)

Sub-pathway: D-ribulose 5-phosphate from D-glucose 6-phosphate (oxidative stage)
Step 3 of 3: 6-phosphogluconate dehydrogenase, decarboxylating, gene gnd, UniProt P41575, EC 1.1.1.44
  6-phospho-D-gluconate + NADP(+) = D-ribulose 5-phosphate + CO2 + NADPH [RHEA:10116]
  Function: Catalyzes the oxidative decarboxylation of 6-phosphogluconate to ribulose 5-phosphate and CO(2), with concomitant reduction of NADP to NADPH.
  Evidence for the pathway: by similarity

Pathway: pentose phosphate pathway (carbohydrate degradation) in Klebsiella planticola (Raoultella planticola).
